Relations of Homo sapiens GTF2E1 in Comparative Toxicogenomics Database, through Pathway Commons
Gene-to-gene relations here were derived automatically, often by joining two papers through a shared chemical. They need not mean that one gene acts on the other.

GTF2E1 has its expression controlled by INS [PMID 28628672].
GTF2E1 is affected by 2-methylcholine [PMID 21179406]; 3-isobutyl-1-methyl-7H-xanthine [PMID 28628672]; CGP 52608 [PMID 28238834]; benzatropine [PMID 34122009]; benzo[a]pyrene diol epoxide I [PMID 19150397]; bisphenol F [PMID 28628672]; caffeine [PMID 35688186]; copper(II) sulfate [PMID 19549813]; cyclosporin A [PMID 27989131]; dexamethasone [PMID 28628672]; formaldehyde [PMID 20655997]; haloperidol [PMID 34122009]; indometacin [PMID 28628672]; ivermectin [PMID 32959892]; nickel atom [PMID 23195993]; valproic acid [PMID 25979313].
GTF2E1 is in a complex with RORA.